Organism: Homo sapiens

Regulation collected from pathway and interaction resources:
- FOXP3 (Forkhead box protein P3) regulates transcription of [this gene product] [HTRIdb; PMID 20554955]
- Transcription factors without a cited paper, each regulates transcription of [this gene product]: E2F1 [PAZAR, RegNetwork, TRED, DoRothEA confidence A]

Intercellular roles and location: intracellular, plasma membrane transmembrane, transmembrane, transmembrane predicted

Target: ARL10
Identifier: Q8N8L6
Protein name: ADP-ribosylation factor-like protein 10